Organism: Homo sapiens

Regulation collected from pathway and interaction resources:
1. FOXP3 (Forkhead box protein P3) regulates transcription of [this gene product] [HTRIdb; PMID 20554955]

Intercellular roles and location: intracellular

Target: SAMSN1
Identifier: Q9NSI8
Protein name: SAM domain-containing protein SAMSN-1